The Beta-Proteobacterial Holin (BP-Hol) Family (TC 1.E.50)
==========================================================

Transporter Classification Database family. Class 1: Channels/Pores; subclass 1.E: Holins. Superfamily: Holin II Superfamily.

The small BP-Hol Family includes members dervied from a number of Burkholderia phage as well as a Poloromonas species. These proteins are of 60 - 110 aas and have 1 or 2 TMSs. Some are annotated as type II hollins and may be related to members of 1.E.6.